Possible Homo sapiens genes, matched automatically to the figure's text: AREG, CDH3, CDH4, CDH9, CDH12, CDH13, CDH15, CDH18, CDH20, CDH19, CDH22, CDH1, CDH2, CDH5, CDH6, CDH7, CDH8, CDH10, CDH11, CDH16, CDH17, CDH24, AKT2, AKT3, AKT1, NFKBIA, SNAI2

Caption: Diagram illustrating the signalling pathways implicated in AREG-induced EMT in human pancreatic cancer cells. AREG induces the nuclear accumulation of NF-κB/p65 through the EGFR/ERK signalling pathways. NF-κB mediates the AREG-induced cell migration and invasion by regulating EMT in human pancreatic cancer cells. Blockade of these pathways using different inhibitors decreased EMT in pancreatic cancer cells. Refer to the Discussion section for further explanation. AREG, amphiregulin; EMT, epithelial-mesenchymal transition; EGFR, epidermal growth factor receptor.
Paper: AREG mediates the epithelial-mesenchymal transition in pancreatic cancer cells via the EGFR/ERK/NF-κB signalling pathway. Li Wang, et al. Oncol Rep. 2020 May;43(5):1558-1568. PMC7107775, F7
Pathway figure: Diagram illustrating the signalling pathways implicated in AREG-induced EMT in human pancreatic cancer cells
